phenylpropanoid biosynthesis, initial reactions (MetaCyc pathway; reactions matched in BKMS-react)

- aspartate ammonia-lyase (EC 4.3.1.1) [Escherichia coli K-12 aspA; Bacillus subtilis subsp. subtilis str. 168 ansB]; tyrosine ammonia-lyase (EC 4.3.1.23); phenylalanine ammonia-lyase (EC 4.3.1.24) [Arabidopsis thaliana PAL1, PAL2, PAL3, PAL4]; phenylalanine/tyrosine ammonia-lyase (EC 4.3.1.25); L-tryptophan ammonia lyase (EC 4.3.1.31): L-phenylalanine = trans-cinnamate + NH3
   note: natural substrates
   ids: KEGG R00697; MetaCyc PHENYLALANINE-AMMONIA-LYASE-RXN; SABIO-RK 1076; BRENDA BR3427
- trans-cinnamate 4-monooxygenase (EC 1.14.14.91) [Arabidopsis thaliana CYP73A5]: cinnamate + dioxygen + reduced [NADPH-hemoprotein reductase] = 4-coumarate + H2O + oxidized [NADPH-hemoprotein reductase]
   note: natural substrates, generic, protein
   ids: MetaCyc TRANS-CINNAMATE-4-MONOOXYGENASE-RXN
Gene names in square brackets are Swiss-Prot proteins with that EC number.